Equation: D-mannose + NADP(+) = 2-dehydro-D-glucose + NADPH + H(+)
Participants:
- D-mannose [D-mannopyranose]: CHEBI:4208; formula C6H12O6, charge 0; SMILES OC[C@H]1OC(O)[C@@H](O)[C@@H](O)[C@@H]1O
- NADP(+) [NADP(3−)]: CHEBI:58349; formula C21H25N7O17P3, charge -3; SMILES NC(=O)c1ccc[n+]([C@@H]2O[C@H](COP(=O)([O-])OP(=O)([O-])OC[C@H]3O[C@@H](n4cnc5c(N)ncnc54)[C@H](OP(=O)([O-])[O-])[C@@H]3O)[C@@H](O)[C@H]2O)c1
- 2-dehydro-D-glucose [2-dehydro-D-glucopyranose]: CHEBI:16609; formula C6H10O6, charge 0; SMILES O=C1C(O)O[C@H](CO)[C@@H](O)[C@@H]1O
- NADPH [NADPH(4−)]: CHEBI:57783; formula C21H26N7O17P3, charge -4; SMILES NC(=O)C1=CN([C@@H]2O[C@H](COP(=O)([O-])OP(=O)([O-])OC[C@H]3O[C@@H](n4cnc5c(N)ncnc54)[C@H](OP(=O)([O-])[O-])[C@@H]3O)[C@@H](O)[C@H]2O)C=CC1
- H(+) [hydron]: CHEBI:15378; formula H, charge 1; SMILES [H+]
Reaction SMILES (left to right): OC[C@H]1OC(O)[C@@H](O)[C@@H](O)[C@@H]1O.NC(=O)C1=CC=C[N+]([C@@H]2O[C@H](COP(=O)([O-])OP(=O)([O-])OC[C@H]3O[C@@H](N4C=NC5=C4N=CN=C5N)[C@H](OP(=O)([O-])[O-])[C@@H]3O)[C@@H](O)[C@H]2O)=C1>>O=C1C(O)O[C@H](CO)[C@@H](O)[C@@H]1O.NC(=O)C1=CN([C@@H]2O[C@H](COP(=O)([O-])OP(=O)([O-])OC[C@H]3O[C@@H](N4C=NC5=C4N=CN=C5N)[C@H](OP(=O)([O-])[O-])[C@@H]3O)[C@@H](O)[C@H]2O)C=CC1.[H+]
Status: approved, chemically balanced.

Literature: PMID:16906761, PMID:16461673

Enzyme classification: EC 1.1.1.292, 1,5-anhydro-D-fructose reductase (1,5-anhydro-D-mannitol-forming)
Rhea entry RHEA:26156.
